CYP7B1 deficiency in bile acid biosynthesis
KEGG network element N00811, Homo sapiens
Type: Variant

Definition:
Cholesterol -- CYP7B1*

Steps:
1. The mutant CYP7B1* fails to act on Cholesterol.

Variants:
  9420v1 (CYP7B1*)  CYP7B1 deficiency

Metabolites:
  Cholesterol (C00187)

Genes:
  CYP7B1; cytochrome P450 family 7 subfamily B member 1 (GeneID 9420)

Network maps:
  Bile acid biosynthesis (nt06022)

Diseases:
  Congenital bile acid synthesis defect (H00628)

References:
  Tsaousidou MK et al. Sequence alterations within CYP7B1 implicate defective cholesterol homeostasis in motor-neuron degeneration. Am J Hum Genet 82:510-5 (2008) doi:10.1016/j.ajhg.2007.10.001
